NAD metabolic therapy in metabolic dysfunction-associated steatotic liver disease: Possible roles of gut microbiota
NAD metabolic therapy in metabolic dysfunction-associated steatotic liver disease: Possible roles of gut microbiota. Xinyi Lu, et al. iScience. 2024 Mar 15;27(3). PMC10884928, F1

The metabolic pathway of nicotinamide adenine dinucleotide (NAD) and the interaction between gut microbiota and hostWhen the imbalance of gut microbiota leads to damage to the intestinal barrier, the microbiota or metabolites can translocate to the liver through the gut-liver axis, affecting liver NAD metabolism. On the one hand, the host utilizes amino acids or vitamins from dietary to synthesize NAD and its precursors, and the host derived circulating NAM is one of the main sources of microbial NAD synthesis. On the other hand, the gut microbiota can utilize dietary fiber that the host cannot metabolize to synthesize NAD and supplement the liver’s NAD pool. In summary, exogenous NAD supplements or dietary can promote gut microbiota and host NAD metabolism and their crosstalk, jointly promoting liver NAD pool levels. L-Asp, L-Aspartic acid; Trp, tryptophan; R5P, ribose 5-phosphate; QA, quinolinic acid; NaMN, nicotinic acid mononucleotide; NAAD, nicotinate adenine dinucleotide; NA, niacin; NAM, nicotinamide; NMN, nicotinamide mononucleotide; NR, nicotinamide riboside; ACMS, aminocarboxymuconate semialdehyde decarboxylase. (Created with BioRender.com)

Candidate Homo sapiens genes, from OCR of the figure and alias matching: QPRT, NAPRT, NADSYN1, NRK, NAMPT, CD38
